MNXR165375: ABC-type glutathione-S-conjugate transporter

Reaction: H(+) [side 1] + ADP [side 1] + an S-substituted glutathione [side 2] + phosphate [side 1] = ATP [side 1] + an S-substituted glutathione [side 1] + H2O [side 1]
Mass and charge balanced. Transport between compartments.
Compounds:
- H(+) (MNXM1; mnx:PROTON), H, charge 1, SMILES [H+]
- ADP (MNXM40333; chebi:456216), C10H12N5O10P2, charge -3, SMILES NC1=NC=NC2=C1N=CN2[C@@H]1O[C@H](COP(=O)([O-])OP(=O)([O-])[O-])[C@@H](O)[C@H]1O
- an S-substituted glutathione (MNXM734335; chebi:90779), C10H15N3O6S*, charge -1, SMILES [*]SC[C@H](NC(=O)CC[C@H]([NH3+])C(=O)[O-])C(=O)NCC(=O)[O-]
- phosphate (MNXM9; chebi:43474), HO4P, charge -2, SMILES [H]OP(=O)([O-])[O-]
- ATP (MNXM3; chebi:30616), C10H12N5O13P3, charge -4, SMILES NC1=NC=NC2=C1N=CN2[C@@H]1O[C@H](COP(=O)([O-])OP(=O)([O-])OP(=O)([O-])[O-])[C@@H](O)[C@H]1O
- H2O (WATER; mnx:WATER), H2O, charge 0, SMILES [H]O[H]
EC numbers: 7.6.2.3 (ABC-type glutathione-S-conjugate transporter)

The same reaction in each source database:
- MetaCyc TRANS-RXN-358: a glutathione-S-conjugate [inside] + ATP [inside] + H2O [inside] => a glutathione-S-conjugate [outside] + ADP [inside] + phosphate [inside] + H+ [inside]
